Organism: Drosophila melanogaster

Steps in order:

Step 1. Phosphorylated STAT92E dimer activates transcription
Inputs: Phospho STAT92E dimer
Outputs: Phospho STAT92E dimer
Takes place in: nucleoplasm
Once in the nucleus, the phosphorylated STAT92E dimer binds to a palindromic DNA sequence in the promoters of the pathway target genes. This now enables transcription to be activated.
Where:
  Phospho STAT92E dimer = complex of 2 Phospho STAT92E
  Phospho STAT92E: with O4'-phospho-L-tyrosine at 711
Evidence (PubMed): 8608596, 9671298, 10823841, 16129580
Follows, from another pathway: Phosphorylated STAT92E dimer transports from the cytosol to the nucleus

Participating genes (sub-pathways included) (9): Ptp61F, Stat92E, Su(var)2-10, dome, hop, ken, upd1, upd2, upd3

These steps make up the pathway: JAK/STAT pathway
Reactome R-DME-209405; GO: cell surface receptor signaling pathway via JAK-STAT (GO:0007259)

Part of: Drosophila signaling pathways
Sub-pathways:
- Formation of the activated receptor complex (followed by: Formation of the activated STAT92E dimer and transport to the nucleus)
- Formation of the activated STAT92E dimer and transport to the nucleus (followed by: Transcriptional repression by nuclear factors)
- Transcriptional repression by nuclear factors
- Dephosphorylation by PTP61F phosphatases

The JAK/STAT pathway is one of the main eukaryotic signalling pathways. In vertebrates, there are several ligands, receptors, JAK kinases and STAT molecules making detailed study of the system very complex. In Drosophila, the JAK/STAT pathway is much less redundant, offering one set of related ligands UPD (OS, UPD2, UPD3), a receptor Domeless (DOME), a Janus Associated Kinase Hopscotch (HOP), and a STAT transcription factor (STAT92E).
The DOME receptor, like many cytokine receptors, contains no tyrosine kinase domain. However, it is constitutively associated with the kinase HOP. The DOME receptor dimerises at the plasma membrane whereupon it binds a UPD ligand. This activates the receptor-associated HOP which are now able to phosphorylate each other and also the cytoplasmic tail of the DOME receptor. This creates a docking site for monomeric cytoplasmic STAT92E proteins which can bind via their SH2 domains. Once bound to the receptor complex, STAT92E is itself phosphorylated. It dissociates from the receptor complex and dimerises, the interaction stabilised by the SH2 domain of one molecule binding to the phospho-Tyr of the other. The dimer translocates to the nucleus where it binds to a palindromic DNA sequence in the pathway target gene promoters to activate transcription.
There are also negative regulators present in this pathway. Some are present in the nucleus and, in the case of SU(VAR)2-10 which is a Drosophila PIAS or Zimp protein, act by binding to STAT92E dimer. Others, such as the BCL6 orthologue, Ken and Barbie (KEN), bind to DNA sequences on target genes which overlap with STAT92E binding sites. There is a protein tyrosine phosphatase, PTP61F, that exists in two differently spliced forms. One is active in the cytosol and dephosphorylates HOP and STAT92E while the other dephosphorylates STAT92E in the nucleus.
A truncated version of STAT92E, deltaNSTAT92E, that lacks the N-terminal 133 amino acids has also been found. It is believed this truncated STAT forms homodimers and heterodimers with full-length STAT92E. Increasing the deltaNSTAT92E to STAT92E ratio in overexpression and RNAi experiments results in the repression of target gene transcription. This may be due to the truncated protein failing to attract coactivators or failing to form tetramers, necessary for activation of certain genes and assembled by the N-terminal domains, when two STAT binding sites for dimers are close together (Henrikson et al, 2002; Yan et al, 1996).
In mammalian systems, SOCS proteins negatively influence the JAK/STAT pathway. Activated STATs stimulate transcription of the SOCS genes and the resulting SOCS proteins bind phosphorylated JAK kinases and their receptors to turn off the pathway in a simple negative feedback loop. SOCS can affect their negative regulation in three ways. First, by binding phospho-Tyr on the receptors to physically block STAT recruitment. Second, by binding directly to JAKs or the receptors to specifically inhibit JAK kinase activity. Third, by interacting with elongin BC complex and Cullin 2, facilitating the ubiquitination of JAKs and, presumably, the receptors. Ubiquitination of these targets decreases their stability by targeting them for proteasomal degradation (Rawlings et al, 2004).
Three SOCS proteins have been identified in Drosophila: SOCS36E, SOCS44A, and SOCS16D. At the present time, there is no evidence to demonstrate a physical interaction between Drosophila SOCS proteins and another protein such as HOP or a receptor.
Evidence (PubMed): 16794031, 8608596, 12194841, 11746233, 15020666, 12209125, 12479803, 12231627, 10851058